Pathway figure: System biology approach based on metabolic biomarkers and protein–protein interactions for identifying pathways underlying schizophrenia and bipolar disorder
Paper: A system biology approach based on metabolic biomarkers and protein–protein interactions for identifying pathways underlying schizophrenia and bipolar disorder. Md. Altaf-Ul-Amin, et al. Sci Rep. 2021;11:14450. PMC8280132, F3
Automatic matches of the figure's words to Homo sapiens gene names (unchecked): ABAT, GAD1, GLUD1, GLUD2, NIT2, ALDH4A1, GLUL, GLS, CPS1, GFPT1, GFPT2, PPAT

Caption: Partial l-glutamate pathway. GLUD1 glutamate dehydrogenase 1, GLUD2 glutamate dehydrogenase 2, NIT2 omega-amidase NIT2, ALDH4A1 aldehyde dehydrogenase 4 family member A1, ABAT 4-aminobutyrate aminotransferase, GFPT1 glutamine-fructose-6-phosphate transaminase 1,GFPT2 glutamine-fructose-6-phosphate transaminase 2, GLUL glutamine synthetase, GLS glutaminase, GLS2 glutaminase 2, PPAT phosphoribosyl pyrophosphate amidotransferase, GAD1 glutamate decarboxylase 1, CPS1 carbamoyl-phosphate synthase 1, GABA gamma-aminobutyric acid.
